Peptidoglycan biosynthesis in Ralstonia pickettii (strain 12J)

Class: Cell wall biogenesis

Member: D-alanine--D-alanine ligase, gene ddl (Rpic_3087), UniProt B2UCX5, EC 6.3.2.4
  2 D-alanine + ATP = D-alanyl-D-alanine + ADP + phosphate + H(+) [RHEA:11224]
  Cofactors: Mg(2+), Mn(2+)
  Location: Cytoplasm
  Function: Cell wall formation.
  Evidence for the pathway: by sequence model
Member: Phospho-N-acetylmuramoyl-pentapeptide-transferase, gene mraY (Rpic_3092), UniProt B2UCY0, EC 2.7.8.13
  UDP-N-acetyl-alpha-D-muramoyl-L-alanyl-gamma-D-glutamyl-meso-2,6-diaminopimeloyl-D-alanyl-D-alanine + di-trans,octa-cis-undecaprenyl phosphate = di-trans,octa-cis-undecaprenyl diphospho-N-acetyl-alpha-D-muramoyl-L-alanyl-D-glutamyl-meso-2,6-diaminopimeloyl-D-alanyl-D-alanine + UMP [RHEA:28386]
  Cofactors: Mg(2+)
  Location: Cell inner membrane; Multi-pass membrane protein
  Evidence for the pathway: by sequence model
Member: UDP-N-acetylmuramate--L-alanine ligase, gene murC (Rpic_3088), UniProt B2UCX6, EC 6.3.2.8
  UDP-N-acetyl-alpha-D-muramate + L-alanine + ATP = UDP-N-acetyl-alpha-D-muramoyl-L-alanine + ADP + phosphate + H(+) [RHEA:23372]
  Location: Cytoplasm
  Function: Cell wall formation.
  Evidence for the pathway: by sequence model
Member: Glutamate racemase, gene murI (Rpic_2103), UniProt B2U6V5, EC 5.1.1.3
  L-glutamate = D-glutamate [RHEA:12813]
  Evidence for the pathway: by sequence model
